Membrane protein complex (DERL1, SELS, VCP)

Organism: Homo sapiens

Subunits
Derlin-1 (DERL1, UniProt Q9BUN8). Functional component of endoplasmic reticulum-associated degradation (ERAD) for misfolded lumenal proteins. May act by forming a channel that allows the retrotranslocation of misfolded proteins into the cytosol where they are ubiquitinated and degraded by the proteasome. May mediate the interaction between VCP and the degradation substrate. In case of infection by cytomegaloviruses, it plays a central role in the export from the ER and subsequent degradation of MHC class I heavy chains via its interaction with US11 viral protein, which recognizes and associates with MHC class I heavy chains. Also participates in the degradation process of misfolded cytomegalovirus US2 protein.
Selenoprotein S (SELS, UniProt Q9BQE4). Involved in the degradation process of misfolded endoplasmic reticulum (ER) luminal proteins. Participates in the transfer of misfolded proteins from the ER to the cytosol, where they are destroyed by the proteasome in a ubiquitin-dependent manner. Probably acts by serving as a linker between DERL1, which mediates the retrotranslocation of misfolded proteins into the cytosol, and the ATPase complex VCP, which mediates the translocation and ubiquitination
Transitional endoplasmic reticulum ATPase (VCP, UniProt P55072), EC 3.6.4.6. Necessary for the fragmentation of Golgi stacks during mitosis and for their reassembly after mitosis. Involved in the formation of the transitional endoplasmic reticulum (tER). The transfer of membranes from the endoplasmic reticulum to the Golgi apparatus occurs via 50-70 nm transition vesicles which derive from part-rough, part-smooth transitional elements of the endoplasmic reticulum (tER). Vesicle budding from the tER is an ATP-dependent process. The ternary complex containing UFD1L, VCP and NPLOC4 binds ubiquitinated proteins and is necessary for the export of misfolded proteins from the ER to the cytoplasm, where they are degraded by the proteasome. The NPLOC4-UFD1L-VCP complex regulates spindle disassembly at the end of mitosis and is necessary for the formation of a closed nuclear envelope. Regulates E3 ubiquitin-protein ligase activity of RNF19A (By similarity). Component of the VCP/p97-AMFR/gp78 complex that participates in the final step of the sterol-mediated ubiquitination and endoplasmic reticulum-associated degradation (ERAD) of HMGCR. Also involved in DNA damage response: recruited to double-strand breaks (DSBs) sites in a RNF8- and RNF168-dependent manner and promotes the recruitment of TP53BP1 at DNA damage sites. Recruited to stalled replication forks by SPRTN: may act by mediating extraction of DNA polymerase eta (POLH) to prevent excessive translesion DNA synthesis and limit the incidence of mutations induced by DNA damage.